Heroin
Macaca mulatta, Comparative Toxicogenomics Database, MeSH D003932

Effects on cell and tissue processes:
- Heroin results in increased associative learning (PMID 26397756)
- [Heroin results in increased associative learning] which results in increased chemosensory behavior (PMID 26397756)
- Dronabinol inhibits the reaction [Heroin results in increased chemosensory behavior] (PMID 26397756)
- Amitriptyline promotes the reaction [Heroin results in decreased response to heat], in Tail (PMID 31464475)
- Dronabinol promotes the reaction [Heroin results in decreased response to heat], in Tail (PMID 31464475)
- Heroin results in decreased response to heat, in Tail (PMID 31464475)
- Rimonabant inhibits the reaction [Dronabinol promotes the reaction [Heroin results in decreased response to heat]], in Tail (PMID 31464475)
